Possible Homo sapiens genes, matched automatically to the figure's text: TGFB1, SMAD2, SMAD3, SMAD1, SMAD5, SMAD4

Caption: Proposed mechanism of TGF-β signaling at the BBB during acute peripheral inflammatory pain. Acute CIP is characterized by an increase in production of inflammatory mediators, which leads to decreased expression of the ALK5 receptor (1a) and decreased circulating levels of TGF-β1 (1b). In turn, this leads to a decrease in signaling through the ALK5 receptor and decreased phosphorylation of Smad2 and Smad3 (2). The decreased expression of p-Smad2 and p-Smad3 results in a lower level of translocation of these Smad isoforms to the nucleus and a corresponding downregulation of TGF-β/ALK5-mediated signaling events (3). Our data also show decreased expression of the ALK1 receptor but this may be a compensatory response of the endothelial cell to maintain balance between ALK1- and ALK5-mediated signaling events. Interestingly, the expression of p-Smad1/5/8 was unchanged, suggesting that the TGF-β/ALK1 pathway may predominate at the BBB during acute CIP. Overall, this causes a dysregulation of the TJ protein complex, which is demarcated by increased expression of ZO-1 (4). Although our data also show that TGF-β/ALK5-mediated signaling can also modulate claudin-3, claudin-5, α-occludin, and β-occludin, the expression of these TJ constituents may be altered at a later time point. The result of this signaling mechanism is an increase in BBB permeability (5) that is characterized by enhanced paracellular diffusion of solutes (i.e., sucrose).
Paper: Transforming growth factor-β signaling alters substrate permeability and tight junction protein expression at the blood–brain barrier during inflammatory pain. Patrick T Ronaldson, et al. J Cereb Blood Flow Metab. ;29(6):1084-1098. PMC3910515, Figure 7
Pathway figure: TGFB signaling at the BBB during acute peripheral inflammatory pain
